nicotine degradation I (pyridine pathway)

Source: MetaCyc pathway diagram

Identifier: P181-PWY

Processes:
1. A + (R)-nicotine + H2O => (R)-6-hydroxynicotine + A(H2)
   catalysed by: nicotine dehydrogenase (NdhB, NdhC, NdhA) (needs or is activated by cytidylyl molybdenum cofactor, a [2Fe-2S] iron-sulfur cluster, FAD) (inhibited by tungstate)
2. O2 + (R)-6-hydroxynicotine => 6-hydroxy-N-methylmyosmine + hydrogen peroxide
   catalysed by: 6-Hdno (needs or is activated by FAD) (inhibited by 6-hydroxypseudooxynicotine, (S)-6-hydroxynicotine)
3. A + (S)-nicotine + H2O => (S)-6-hydroxynicotine + A(H2)
   catalysed by: nicotine dehydrogenase (NdhA, NdhB); nicotine dehydrogenase (NdhB, NdhC, NdhA) (needs or is activated by cytidylyl molybdenum cofactor, a [2Fe-2S] iron-sulfur cluster, FAD) (inhibited by tungstate)
4. O2 + (S)-6-hydroxynicotine => hydrogen peroxide + 6-hydroxy-N-methylmyosmine
   catalysed by: NctB; (S)-6-hydroxynicotine oxidase (needs or is activated by FAD) (inhibited by p-chloromercuriphenylsulfonate, urea, (R)-6-hydroxynicotine, 2'-hydroxynicotine, Hg2+)
5. H2O + 6-hydroxy-N-methylmyosmine => 6-hydroxypseudooxynicotine
6. H2O + 6-hydroxypseudooxynicotine + A => A(H2) + 2,6-dihydroxypseudooxynicotine
   catalysed by: 6-hydroxypseudooxynicotine dehydrogenase (KdhC, KdhB, KdhA)
7. H2O + 2,6-dihydroxypseudooxynicotine => H+ + 2,6-dihydroxypyridine + 4-methylaminobutanoate
   catalysed by: 2,6-dihydroxypseudooxynicotine hydrolase
8. O2 + NADH + H+ + 2,6-dihydroxypyridine => H2O + 2,3,6-trihydroxypyridine + NAD+
   catalysed by: 2,6-dihydroxypyridine 3-monooxygenase (needs or is activated by FAD) (inhibited by 2,3-dihydroxypyridine, 2,6-dimethoxypyridine)
9. 2,3,6-trihydroxypyridine => 6,3-dihydroxy-2-pyridinone + H+
10. 6,3-dihydroxy-2-pyridinone + H2O => 2-oxoglutaramate
11. 2-oxoglutaramate + H2O => 2-oxoglutarate + ammonium
   catalysed by: YafV; ω-amidase NIT2 (needs or is activated by succinamate); 2-ketoglutaramate amidase; 2-oxoglutaramate amidase; MtnU
12. O2 + 4-methylaminobutanoate + H2O => 4-aminobutanoate + formaldehyde + hydrogen peroxide
   catalysed by: MabO
13. 4-aminobutanoate + 2-oxoglutarate <=> glu + succinate semialdehyde
   catalysed by: GabT (needs or is activated by PLP) (inhibited by phenylhydrazine, carboxymethoxylamine, Hg2+, 5,5'-dithio-bis-2-nitrobenzoate, hydroxylamine, gabaculine, N-ethylmaleimide); GabT; YGR019W; PuuE; GABA-T (needs or is activated by PLP [mitochondrial matrix]) (inhibited by vigabatrin [mitochondrial matrix])
14. H2O + O2 + 4-methylaminobutanoate => hydrogen peroxide + succinate semialdehyde + methylamine
   catalysed by: Mao; NmpC
15. succinate semialdehyde + H2O + NADP+ => succinate + NADPH + 2 H+
   catalysed by: Rv0234c (needs or is activated by Mg2+); succinate-semialdehyde dehydrogenase; GabD; Sad; GabD (inhibited by 3-methylbenzaldehyde)
16. 2 6,3-dihydroxy-2-pyridinone + 2 A => 2 A(H2) + nicotine blue
17. NAD(P)+ + nicotine blue leuco form => NAD(P)H + 3 H+ + nicotine blue
   catalysed by: NboR
